Possible Homo sapiens genes, matched automatically to the figure's text: SLC2A1, ADCY9, ADCY7, MTOR, GLP1R, ADCY1, ADCY4, HIF1A, ADCY8, ADCY3, ADCY10, ADCY2, ADCY6, ADCY5

Caption: GLP-1R signalling promotes β-cell glucose metabolism via mTOR-dependent HIF-1α activation. Upon GLP-1 binding, the G-protein coupled GLP-1R receptor activates adenylyl cyclase (AC), increasing intracellular levels of cAMP. Signalling mediated by cAMP promotes the mTOR pathway in β-cells, which, in turn, induces translational activation of HIF-1α. In the nucleus, HIF-1α drives transcriptional up-regulation of glycolytic genes. Increased pool of glycolytic enzymes in the cytosol allows for an elevated glycolytic flux and glycolytic capacity, resulting in faster generation of ATP and enhanced glucose stimulated insulin secretion (GSIS).
Paper: GLP-1 receptor signalling promotes β-cell glucose metabolism via mTOR-dependent HIF-1α activation. Rodrigo Carlessi, et al. Sci Rep. 2017;7:2661. PMC5454020, F7
Pathway figure: GLP-1R signalling promotes Beta-cell glucose metabolism via mTOR-dependent HIF-1A activation
